# SDC1 (syndecan 1)

Organism: Homo sapiens
Source: PhosphoSitePlus regulatory sites

Modified sites with a known effect (2):
- Y286 phosphorylation: KKKDEGSySLEEPKQ | domain Syndecan | process: endocytosis, induced | PMID 29109268
- Y309 phosphorylation: PTKQEEFyA______ | function: molecular association, regulation | process: cytoskeletal reorganization; cell adhesion, altered | protein binding: syntenin (disrupted) | note: required for LG4/5-induced microspikes | PMID 19228696

Protein type: Extracellular matrix; Membrane protein, integral; Motility/polarity/chemotaxis
UniProt: P18827
